Reaction: luteolin + UDP-alpha-D-glucuronate = UDP + H(+) + luteolin 7-O-beta-D-glucuronide
Mass and charge balanced.
Compounds:
- luteolin (MNXM1086; chebi:57545), C15H9O6, charge -1, SMILES O=C1C=C(C2=CC(O)=C(O)C=C2)OC2=CC([O-])=CC(O)=C12
- UDP-alpha-D-glucuronate (MNXM1104890; chebi:58052), C15H19N2O18P2, charge -3, SMILES O=C1C=CN([C@@H]2O[C@H](COP(=O)([O-])OP(=O)([O-])O[C@H]3O[C@H](C(=O)[O-])[C@@H](O)[C@H](O)[C@H]3O)[C@@H](O)[C@H]2O)C(=O)N1
- UDP (MNXM1102128; chebi:58223), C9H11N2O12P2, charge -3, SMILES O=C1C=CN([C@@H]2O[C@H](COP(=O)([O-])OP(=O)([O-])[O-])[C@@H](O)[C@H]2O)C(=O)N1
- H(+) (MNXM1; mnx:PROTON), H, charge 1, SMILES [H+]
- luteolin 7-O-beta-D-glucuronide (MNXM2393; chebi:77671), C21H16O12, charge -2, SMILES O=C1C=C(C2=CC(O)=C(O)C=C2)OC2=C1C([O-])=CC(O[C@@H]1O[C@H](C(=O)[O-])[C@@H](O)[C@H](O)[C@H]1O)=C2

The same reaction in each source database:
- KEGG: UDP-glucuronate + Luteolin <=> UDP + Luteolin 7-O-glucuronide
- MetaCyc: UDP-alpha-D-glucuronate + luteolin => luteolin 7-O-beta-D-glucuronide + UDP
- Rhea: luteolin + UDP-alpha-D-glucuronate = luteolin 7-O-beta-D-glucuronide + UDP + H(+)
- ModelSEED: H+ + UDPglucuronate + Luteolin = UDP + Luteolin 7-O-glucuronide

Names: UDPglucuronate:luteolin 7-O-glucuronosyltransferase; LGT; R03589; UDP-glucuronate:luteolin 7-O-glucuronosyltransferase; luteolin 7-O-glucuronosyltransferase; uridine diphosphoglucuronate-luteolin 7-O-glucuronosyltransferase
EC numbers: 2.4.1.189 (luteolin 7-O-glucuronosyltransferase)
Source identifiers: KEGG R03589, MetaCyc LUTEOLIN-7-O-GLUCORONOSYLTRANSFERASE-RXN, Rhea 10568, ModelSEED rxn02563
MetaNetX MNXR108276
